A KEGG ortholog group

Diseases
* Neurodevelopmental disorder with dysmorphic facies (H02535)

Functional classification
* KEGG Orthology (KO) > Brite Hierarchies > Protein families: genetic information processing > Transcription machinery
* Transcription machinery > Eukaryotic type > RNA polymerase II system > Other transcription-related factors > Others

Name of this ortholog: transcription elongation factor A protein-like 1
KEGG ortholog K26769
Symbol: TCEAL1

Genes in model organisms
* Homo sapiens (human): TCEAL1
* Mus musculus (house mouse): Tceal1
* Rattus norvegicus (rat): Tceal1

References
* Pillutla RC et al. Genomic structure and chromosomal localization of TCEAL1, a human gene encoding the nuclear phosphoprotein p21/SIIR. Genomics 56:217-20 (1999) doi:10.1006/geno.1998.5705
